tetramethyl-p-phenylenediamine
Mus musculus, Comparative Toxicogenomics Database, MeSH C000599600

Effects on cell and tissue processes:
- Anabasine inhibits the reaction [[tetramethyl-p-phenylenediamine co-treated with Ascorbic Acid] results in increased mitochondrial electron transport, cytochrome c to oxygen], in Brain, Mitochondria (PMID 34089800)
- Anabasine inhibits the reaction [[[tetramethyl-p-phenylenediamine co-treated with Ascorbic Acid] results in increased mitochondrial electron transport, cytochrome c to oxygen] which results in increased positive regulation of mitochondrial membrane potential], in Brain, Mitochondria (PMID 34089800)
- [tetramethyl-p-phenylenediamine co-treated with Ascorbic Acid] results in increased mitochondrial electron transport, cytochrome c to oxygen, in Brain, Mitochondria (PMID 34089800)
- [[tetramethyl-p-phenylenediamine co-treated with Ascorbic Acid] results in increased mitochondrial electron transport, cytochrome c to oxygen] which results in increased positive regulation of mitochondrial membrane potential, in Brain, Mitochondria (PMID 34089800)
